SUMF1
Organism: Homo sapiens
Identifier: Q8NBK3
Protein name: Formylglycine-generating enzyme

Regulation collected from pathway and interaction resources:
1. AR (Androgen receptor) regulates transcription of SUMF1 [HTRIdb; PMID 20610535]
2. hsa-miR-95-3p targets the mRNA of SUMF1 [ncRDeathDB; PMID 25524633]
3. hsa-miR-95-5p targets the mRNA of SUMF1 [ncRDeathDB; PMID 25524633]

Intercellular roles and location: intracellular